One subsystem of iY75_1357, a genome-scale metabolic model of Escherichia coli str. K-12 substr. W3110: 18 reactions and 4 genes.

1. Deoxyribose transport via diffusion extracellular to periplasm
   Deoxyribose [extracellular space] <-> Deoxyribose [periplasm]
   Genes: Y7U_RS01230 or Y7U_RS07240 or Y7U_RS11575

2. 3 Phospho D glycerate transport via diffusion extracellular to periplasm
   3-Phospho-D-glycerate [extracellular space] <-> 3-Phospho-D-glycerate [periplasm]
   Genes: Y7U_RS01230 or Y7U_RS07240 or Y7U_RS11575

3. Salmochelin SX via diffusion extracellular to periplasm
   Salmochelin-SX [extracellular space] <-> Salmochelin-SX [periplasm]
   Genes: Y7U_RS01230 or Y7U_RS07240 or Y7U_RS11575

4. Citrate transport via diffusion extracellular to periplasm
   Isocitrate [extracellular space] <-> Isocitrate [periplasm]
   Genes: Y7U_RS01230 or Y7U_RS07240 or Y7U_RS11575

5. L cystine transport via diffusion extracellular to periplasm
   L Cystine [extracellular space] <-> L Cystine [periplasm]
   Genes: Y7U_RS01230 or Y7U_RS07240 or Y7U_RS11575

6. Oxaloacetate transport via diffusion extracellular to periplasm, EC 5.3.2.2
   Oxaloacetate [extracellular space] <-> Oxaloacetate [periplasm]
   Genes: Y7U_RS07240 or Y7U_RS01230 or Y7U_RS11575

7. Tetrathionate transport via diffusion extracellular to periplasm
   Tetrathionate [extracellular space] <-> Tetrathionate [periplasm]
   Genes: Y7U_RS01230 or Y7U_RS07240 or Y7U_RS11575

8. D Tagatose transport via diffusion extracellular to periplasm
   D-Tagatose [extracellular space] <-> D-Tagatose [periplasm]
   Genes: Y7U_RS01230 or Y7U_RS07240 or Y7U_RS11575

9. Cisaconitat transport via diffusion extracellular to periplasm
   Cis-Aconitate [extracellular space] <-> Cis-Aconitate [periplasm]
   Genes: Y7U_RS01230 or Y7U_RS07240 or Y7U_RS11575

10. Aminoimidazole riboside transport via diffusion extracellular to periplasm
   Aminoimidazole-riboside [extracellular space] <-> Aminoimidazole-riboside [periplasm]
   Genes: Y7U_RS01230 or Y7U_RS07240 or Y7U_RS11575

11. AEP transport via diffusion extracellular to periplasm
   2-Aminoethylphosphonate [extracellular space] <-> 2-Aminoethylphosphonate [periplasm]
   Genes: Y7U_RS01230 or Y7U_RS07240 or Y7U_RS11575

12. D Glycerate 2 phosphate transport via diffusion extracellular to periplasm
   D-Glycerate 2-phosphate [extracellular space] <-> D-Glycerate 2-phosphate [periplasm]
   Genes: Y7U_RS01230 or Y7U_RS07240 or Y7U_RS11575

13. Formamide transport via diffusion extracellular to periplasm
   Formamide [extracellular space] <-> Formamide [periplasm]
   Genes: Y7U_RS01230 or Y7U_RS07240 or Y7U_RS11575

14. Cellobiose transport transport via diffusion extracellular to periplasm
   Cellobiose [extracellular space] <-> Cellobiose [periplasm]
   Genes: Y7U_RS01230 or Y7U_RS04825 or Y7U_RS07240 or Y7U_RS11575

15. 3 hydroxyphenylacetic acid transport via diffusion extracellular to periplasm
   3 Hydroxyphenylacetic acid [extracellular space] <-> 3 Hydroxyphenylacetic acid [periplasm]
   Genes: Y7U_RS01230 or Y7U_RS04825 or Y7U_RS07240 or Y7U_RS11575

16. D Galactosamine transport transport via diffusion extracellular to periplasm
   D Galactosamine [extracellular space] <-> D Galactosamine [periplasm]
   Genes: Y7U_RS01230 or Y7U_RS04825 or Y7U_RS07240 or Y7U_RS11575

17. Salicin transport transport via diffusion extracellular to periplasm
   Salicin [extracellular space] <-> Salicin [periplasm]
   Genes: Y7U_RS01230 or Y7U_RS04825 or Y7U_RS07240 or Y7U_RS11575

18. Raffinose transport transport via diffusion extracellular to periplasm
   Raffinose [extracellular space] <-> Raffinose [periplasm]
   Genes: Y7U_RS01230 or Y7U_RS04825 or Y7U_RS07240 or Y7U_RS11575

Genes: Y7U_RS01230, Y7U_RS07240, Y7U_RS11575, Y7U_RS04825

Subsystem: Transport Outer Membrane Porin